Labetalol hydrochloride (JP19/USP)
KEGG drug D00600
Also called: Normodyne (TN); Trandate (TN)

Properties
* Formula: C19H24N2O3. HCl
* Exact mass: 364.1554
* Mol weight: 364.86

Efficacy
* Antihypertensive, alpha1/beta-Adrenergic receptor antagonist

Diseases
* Hypertension

Targets
* ADRA1
* ADRB1
* ADRB2

Pathways of the targets
* Calcium signaling pathway (hsa04020)
* cGMP-PKG signaling pathway (hsa04022)
* cAMP signaling pathway (hsa04024)
* Neuroactive ligand-receptor interaction (hsa04080)
* Adrenergic signaling in cardiomyocytes (hsa04261)
* Vascular smooth muscle contraction (hsa04270)

Class
* Cardiovascular agent
* DG01466  Adrenergic receptor antagonist
* DG03180  alpha1 and beta-Adrenergic receptor antagonist
* DG03231  Antihypertensive
* DG03180  alpha1 and beta-Adrenergic receptor antagonist

Products
* LABETALOL HCL (A-S Medication Solutions), LABETALOL HCL (Bryant Ranch Prepack), LABETALOL HCL (Bryant Ranch Prepack), LABETALOL HCL (Bryant Ranch Prepack), LABETALOL HCL (HF Acquisition Co LLC), LABETALOL HYDROCHLORIDE (A-S Medication Solutions), LABETALOL HYDROCHLORIDE (A-S Medication Solutions), LABETALOL HYDROCHLORIDE (A-S Medication Solutions), LABETALOL HYDROCHLORIDE (A-S Medication Solutions), LABETALOL HYDROCHLORIDE (A-S Medication Solutions), LABETALOL HYDROCHLORIDE (A-S Medication Solutions), LABETALOL HYDROCHLORIDE (A-S Medication Solutions), LABETALOL HYDROCHLORIDE (A-S Medication Solutions), LABETALOL HYDROCHLORIDE (A-S Medication Solutions), LABETALOL HYDROCHLORIDE (A-S Medication Solutions), LABETALOL HYDROCHLORIDE (A-S Medication Solutions), LABETALOL HYDROCHLORIDE (A-S Medication Solutions), LABETALOL HYDROCHLORIDE (Actavis Pharma), LABETALOL HYDROCHLORIDE (Advagen Pharma), LABETALOL HYDROCHLORIDE (Advagen Pharma), LABETALOL HYDROCHLORIDE (American Health Packaging), LABETALOL HYDROCHLORIDE (Amneal Pharmaceuticals LLC), LABETALOL HYDROCHLORIDE (Baxter Healthcare Corporation), LABETALOL HYDROCHLORIDE (Biocon Pharma), LABETALOL HYDROCHLORIDE (BluePoint Laboratories), LABETALOL HYDROCHLORIDE (BluePoint Laboratories), LABETALOL HYDROCHLORIDE (Bryant Ranch Prepack), LABETALOL HYDROCHLORIDE (Bryant Ranch Prepack), LABETALOL HYDROCHLORIDE (Bryant Ranch Prepack), LABETALOL HYDROCHLORIDE (Bryant Ranch Prepack), LABETALOL HYDROCHLORIDE (Bryant Ranch Prepack), LABETALOL HYDROCHLORIDE (Bryant Ranch Prepack), LABETALOL HYDROCHLORIDE (Bryant Ranch Prepack), LABETALOL HYDROCHLORIDE (Bryant Ranch Prepack), LABETALOL HYDROCHLORIDE (Bryant Ranch Prepack), LABETALOL HYDROCHLORIDE (Bryant Ranch Prepack), LABETALOL HYDROCHLORIDE (Bryant Ranch Prepack), LABETALOL HYDROCHLORIDE (Bryant Ranch Prepack), LABETALOL HYDROCHLORIDE (Bryant Ranch Prepack), LABETALOL HYDROCHLORIDE (Bryant Ranch Prepack), LABETALOL HYDROCHLORIDE (Bryant Ranch Prepack), LABETALOL HYDROCHLORIDE (Bryant Ranch Prepack), LABETALOL HYDROCHLORIDE (Bryant Ranch Prepack), LABETALOL HYDROCHLORIDE (Bryant Ranch Prepack), LABETALOL HYDROCHLORIDE (Bryant Ranch Prepack), LABETALOL HYDROCHLORIDE (Cadila Pharmaceuticals Limited), LABETALOL HYDROCHLORIDE (Caplin Steriles Limited), LABETALOL HYDROCHLORIDE (Cardinal Health 107), LABETALOL HYDROCHLORIDE (Cardinal Health 107), LABETALOL HYDROCHLORIDE (Cardinal Health 107), LABETALOL HYDROCHLORIDE (Chartwell RX), LABETALOL HYDROCHLORIDE (Civica), LABETALOL HYDROCHLORIDE (Epic Pharma), LABETALOL HYDROCHLORIDE (Fosun Pharma USA), LABETALOL HYDROCHLORIDE (Fosun Pharma USA), LABETALOL HYDROCHLORIDE (Gland Pharma Limited), LABETALOL HYDROCHLORIDE (Golden State Medical Supply), LABETALOL HYDROCHLORIDE (Heritage Pharmaceuticals Inc. d/b/a Avet Pharmaceuticals), LABETALOL HYDROCHLORIDE (Hikma Pharmaceuticals USA), LABETALOL HYDROCHLORIDE (Hikma Pharmaceuticals USA), LABETALOL HYDROCHLORIDE (Hospira), LABETALOL HYDROCHLORIDE (Hospira), LABETALOL HYDROCHLORIDE (Innogenix), LABETALOL HYDROCHLORIDE (Macleods Pharmaceuticals Limited), LABETALOL HYDROCHLORIDE (Major Pharmaceuticals), LABETALOL HYDROCHLORIDE (Marlex Pharmaceuticals), LABETALOL HYDROCHLORIDE (Method Pharmaceuticals), LABETALOL HYDROCHLORIDE (Mullan Pharmaceutical), LABETALOL HYDROCHLORIDE (NCS HealthCare of KY), LABETALOL HYDROCHLORIDE (NorthStar Rx LLC), LABETALOL HYDROCHLORIDE (NorthStar Rx LLC), LABETALOL HYDROCHLORIDE (Northwind Health Company), LABETALOL HYDROCHLORIDE (NuCare Pharmaceuticals ), LABETALOL HYDROCHLORIDE (Proficient Rx LP), LABETALOL HYDROCHLORIDE (Proficient Rx LP), LABETALOL HYDROCHLORIDE (REMEDYREPACK), LABETALOL HYDROCHLORIDE (REMEDYREPACK), LABETALOL HYDROCHLORIDE (REMEDYREPACK), LABETALOL HYDROCHLORIDE (RedPharm Drug), LABETALOL HYDROCHLORIDE (Redpharm Drug), LABETALOL HYDROCHLORIDE (ST. MARY'S MEDICAL PARK PHARMACY), LABETALOL HYDROCHLORIDE (ST. MARY'S MEDICAL PARK PHARMACY), LABETALOL HYDROCHLORIDE (Sagent Pharmaceuticals), LABETALOL HYDROCHLORIDE (Unichem Pharmaceuticals (USA)), LABETALOL HYDROCHLORIDE (Zydus Lifesciences Limited), LABETALOL HYDROCHLORIDE (Zydus Pharmaceuticals USA)

Classification
* Anatomical Therapeutic Chemical (ATC) classification > C CARDIOVASCULAR SYSTEM > C07 BETA BLOCKING AGENTS > C07A BETA BLOCKING AGENTS > C07AG Alpha and beta blocking agents > C07AG01 Labetalol
* USP drug classification > Cardiovascular Agents > Beta-adrenergic Blocking Agents > Beta-adrenergic Blocking Agents, Other > Labetalol
* Therapeutic category of drugs in Japan > 2  Agents affecting individual organs > 21  Cardiovascular agents > 214  Antihypertensives > 2149  Others
* Drug groups > Cardiovascular agent > DG01466  Adrenergic receptor antagonist > DG03180  alpha1 and beta-Adrenergic receptor antagonist > DG00320  Labetalol
* Drug groups > Cardiovascular agent > DG03231  Antihypertensive > DG03180  alpha1 and beta-Adrenergic receptor antagonist > DG00320  Labetalol
* Drug classes > Cardiovascular agent > DG03231  Antihypertensive
* Target-based classification of drugs > G Protein-coupled receptors > Rhodopsin family > Adrenaline > ADRA1
* Target-based classification of drugs > G Protein-coupled receptors > Rhodopsin family > Adrenaline > ADRB1
* Target-based classification of drugs > G Protein-coupled receptors > Rhodopsin family > Adrenaline > ADRB2
* Drugs listed in the Japanese Pharmacopoeia > Chemicals

Comment
* Therapeutic category: 2149
* ATC code: C07AG01
* Chemical structure group: DG00320
* Product (DG00320): D00600<JP/US>

Cross-references
* CAS: 32780-64-6
* PubChem: 7847666
* ChEBI: 6344
* LigandBox: D00600
* J-GLOBAL: J321.626H
